# C1b-C2x:C6a+*-*+C2x:C5a-C5x; C5a-C5x:S2a+*-*+C1y:C1b+O5a-C2x+O5x
KEGG reaction class RC02911 (atom-type changes at the reaction centre, the different atoms and the matched atoms)

Substrate-product pairs:
- Malonyl-CoA / 10-Deoxymethynolide
- Malonyl-CoA / Narbonolide
- Malonyl-CoA / Tylactone

Reactions:
- 5 Methylmalonyl-CoA + 2 Malonyl-CoA + (2S)-Ethylmalonyl-CoA + 7 NADPH + 7 H+ <=> 8 CoA + Tylactone + 8 CO2 + 3 H2O + 7 NADP+ (R06448)
- 5 (S)-Methylmalonyl-CoA + Malonyl-CoA + 5 NADPH + 5 H+ <=> 10-Deoxymethynolide + 6 CoA + 6 CO2 + 5 NADP+ + 2 H2O (R06458)
- 6 (S)-Methylmalonyl-CoA + Malonyl-CoA + 5 NADPH + 5 H+ <=> Narbonolide + 7 CoA + 7 CO2 + 5 NADP+ + 2 H2O (R06459)

Pathways:
- Biosynthesis of 12-, 14- and 16-membered macrolides (rn00522)
- Metabolic pathways (rn01100)
- Biosynthesis of secondary metabolites (rn01110)

Orthologs:
- tylactone synthase 1 (K15988)
- narbonolide/10-deoxymethynolide synthase [EC:2.3.1.240 2.3.1.239] (K16000)
- narbonolide/10-deoxymethynolide synthase [EC:2.3.1.240 2.3.1.239] (K16001)
- narbonolide/10-deoxymethynolide synthase [EC:2.3.1.240 2.3.1.239] (K16002)
- narbonolide synthase [EC:2.3.1.240] (K16003)
- tylactone synthase 2 (K24555)
- tylactone synthase 3 (K24556)
- tylactone synthase 4 (K24557)
- tylactone synthase 5 (K24558)
